(R)-pantothenate biosynthesis in Mycolicibacterium smegmatis (strain ATCC 700084 / mc(2)155) (Mycobacterium smegmatis)

Class: Cofactor biosynthesis

Sub-pathway: beta-alanine from L-aspartate
Step 1 of 1: Aspartate 1-decarboxylase, gene panD (MSMEG_0021), UniProt A0QNF3, EC 4.1.1.11
  L-aspartate + H(+) = beta-alanine + CO2 [RHEA:19497]
  Cofactors: pyruvate
  Location: Cytoplasm
  Evidence for the pathway: by sequence model

Sub-pathway: (R)-pantothenate from (R)-pantoate and beta-alanine
Step 1 of 1: Pantothenate synthetase, gene panC (MSMEG_6097), UniProt A0R580, EC 6.3.2.1
  (R)-pantoate + beta-alanine + ATP = (R)-pantothenate + AMP + diphosphate + H(+) [RHEA:10912]
  Location: Cytoplasm
  Function: Catalyzes the condensation of pantoate with beta-alanine in an ATP-dependent reaction via a pantoyl-adenylate intermediate.
  Evidence for the pathway: by sequence model
